Regulated entity: KCNN1
Type: protein
Organism: Homo sapiens
Identifier: Q92952
Protein name: Small conductance calcium-activated potassium channel protein 1

Curated causal relations that act on it:
- Anthra[2,1-d]thiazol-2-ylamine (chemical) up-regulates the activity of KCNN1 by chemical activation.
  Evidence (PMID 18955585; Homo sapiens, HEK-293 cell): Here, we used the neuroprotectant riluzole as a template for the design of KCa2/3 channel activators that are potent enough for in vivo studies. Of a library of 41 benzothiazoles, we identified 2 compounds, anthra[2,1-d]thiazol-2-ylamine (SKA-20) and naphtho[1,2-d]thiazol-2-ylamine (SKA-31), which are 10 to 20 times more potent than riluzole and activate KCa2.1 with EC50 values of 430 nM and 2.9 μM, KCa2.2 with an EC50 value of 1.9 μM, KCa2.3 with EC50 values of 1.2 and 2.9 μM, and KCa3.1 with EC50 values of 115 and 260 nM.
- Naphtho[1,2-d]thiazol-2-amine (chemical) up-regulates the activity of KCNN1 by chemical activation.
  Evidence (PMID 18955585; Homo sapiens, HEK-293 cell): Here, we used the neuroprotectant riluzole as a template for the design of KCa2/3 channel activators that are potent enough for in vivo studies. Of a library of 41 benzothiazoles, we identified 2 compounds, anthra[2,1-d]thiazol-2-ylamine (SKA-20) and naphtho[1,2-d]thiazol-2-ylamine (SKA-31), which are 10 to 20 times more potent than riluzole and activate KCa2.1 with EC50 values of 430 nM and 2.9 μM, KCa2.2 with an EC50 value of 1.9 μM, KCa2.3 with EC50 values of 1.2 and 2.9 μM, and KCa3.1 with EC50 values of 115 and 260 nM.
- Riluzole (chemical) up-regulates the activity of KCNN1 by chemical activation.
  Evidence (PMID 18955585; Homo sapiens, HEK-293 cell): Here, we used the neuroprotectant riluzole as a template for the design of KCa2/3 channel activators that are potent enough for in vivo studies. Of a library of 41 benzothiazoles, we identified 2 compounds, anthra[2,1-d]thiazol-2-ylamine (SKA-20) and naphtho[1,2-d]thiazol-2-ylamine (SKA-31), which are 10 to 20 times more potent than riluzole and activate KCa2.1 with EC50 values of 430 nM and 2.9 μM, KCa2.2 with an EC50 value of 1.9 μM, KCa2.3 with EC50 values of 1.2 and 2.9 μM, and KCa3.1 with EC50 values of 115 and 260 nM.
- EGFR (Epidermal growth factor receptor) up-regulates the activity of KCNN1 by phosphorylation at Tyr109 (KRKRLSDyALIFGMF).
  Evidence (PMID 23496660; Homo sapiens, HEK-293 cell): These results demonstrate the novel information that hSKCa1 channels are inhibited by genistein, T25 and AG556 via EGFR tyrosine kinase inhibition, which is related to the phosphorylation of Tyr(109) in the N-terminus.